Galactose metabolism in Lactococcus lactis subsp. cremoris (strain SK11)

Class: Carbohydrate metabolism

Member: Galactose-1-phosphate uridylyltransferase, gene galT (LACR_2243), UniProt Q02WH3, EC 2.7.7.12
  alpha-D-galactose 1-phosphate + UDP-alpha-D-glucose = alpha-D-glucose 1-phosphate + UDP-alpha-D-galactose [RHEA:13989]
  Location: Cytoplasm
  Evidence for the pathway: by sequence model
